PBX1 (PBX homeobox 1)
Homo sapiens, CollecTRI

Content: signed transcription factor to target gene interactions collected from curated and text-mined resources

Activated targets (55):
- PTPN6 (protein tyrosine phosphatase non-receptor type 6): ExTRI (sign from the factor's usual mode); PMID 20864515
- NOTCH3 (notch receptor 3): ExTRI (sign from the factor's usual mode); PMID 18974129
- SNAI1 (snail family transcriptional repressor 1): Pavlidis2021; PMID 29437830
- CDKN2B (cyclin dependent kinase inhibitor 2B): ExTRI, Pavlidis2021; PMID 21746878
- PREB (prolactin regulatory element binding): ExTRI (sign from the factor's usual mode); PMID 10500199
- FGF19 (fibroblast growth factor 19): Pavlidis2021; PMID 17082260
- FSHB (follicle stimulating hormone subunit beta): ExTRI (sign from the factor's usual mode); PMID 14764653
- DCC (DCC netrin 1 receptor): ExTRI (sign from the factor's usual mode); PMID 22748019
- FGF10 (fibroblast growth factor 10): Pavlidis2021; PMID 24591256
- NPY (neuropeptide Y): ExTRI (sign from the factor's usual mode); PMID 12878188
- EPHA7 (EPH receptor A7): ExTRI (sign from the factor's usual mode); PMID 21940705
- PAX3 (paired box 3): Pavlidis2021; PMID 18849531
- CYBB (cytochrome b-245 beta chain): NTNU curated; PMID 15681849
- ZIC3 (Zic family zinc finger 3): ExTRI, NTNU curated (sign from the factor's usual mode); PMID 16631621
- NR5A1 (nuclear receptor subfamily 5 group A member 1): Pavlidis2021 (sign from the factor's usual mode); PMID 16705164
- HOXB7 (homeobox B7): Pavlidis2021; PMID 16862184
- GLI3 (GLI family zinc finger 3): Pavlidis2021 (sign from the factor's usual mode); PMID 21262763
- NANOG (Nanog homeobox): ExTRI, GEREDB, NTNU curated, Pavlidis2021, TFactS, TRRUST; PMID 19522013
- PDX1 (pancreatic and duodenal homeobox 1): ExTRI (sign from the factor's usual mode); PMID 12970316
- IL10 (interleukin 10): CytReg, ExTRI, Pavlidis2021; PMID 18093541
- CDKN1A (cyclin dependent kinase inhibitor 1A): ExTRI, NTNU curated; PMID 11040212
- ALPL (alkaline phosphatase, biomineralization associated): Pavlidis2021; PMID 21597276
- NKX2-5 (NK2 homeobox 5): Pavlidis2021; PMID 15944191
- VIM (vimentin): Pavlidis2021; PMID 29437830
- WNT16 (Wnt family member 16): ExTRI (sign from the factor's usual mode); PMID 10500199
- PBX1 (PBX homeobox 1): Pavlidis2021; PMID 17082260
- PAX6 (paired box 6): ExTRI, Pavlidis2021; PMID 17049510, 24814534
- CDKN2A (cyclin dependent kinase inhibitor 2A): ExTRI, NTNU curated, SIGNOR; PMID 15611658, 21746878
- NDRG1 (N-myc downstream regulated 1): ExTRI, NTNU curated; PMID 11237058
- CDH1 (cadherin 1): NTNU curated, Pavlidis2021, SIGNOR; PMID 21746878, 29437830
- ANXA5 (annexin A5): GEREDB; PMID 20108353
- MC2R (melanocortin 2 receptor): ExTRI, Pavlidis2021; PMID 17082260
- RNF6 (ring finger protein 6): Pavlidis2021; PMID 26971355
- CD44 (CD44 molecule (IN blood group)): Pavlidis2021; PMID 28257976
- PF4 (platelet factor 4): NTNU curated, TRRUST; PMID 12609849, 15187018
- ANGPT2 (angiopoietin 2): ExTRI (sign from the factor's usual mode); PMID 16862184
- FPGS (folylpolyglutamate synthase): ExTRI (sign from the factor's usual mode); PMID 20538338
- ALX1 (ALX homeobox 1): Pavlidis2021; PMID 20627960
- SOX3 (SRY-box transcription factor 3): ExTRI, GOA, NTNU curated, Pavlidis2021, TRRUST; PMID 19799567, 22293114, 22992721
- RHD (Rh blood group D antigen): ExTRI (sign from the factor's usual mode); PMID 15138251
- HOXB1 (homeobox B1): Pavlidis2021, TRRUST; PMID 17131398, 9218805
- ESR1 (estrogen receptor 1): ExTRI (sign from the factor's usual mode); PMID 22125492
- INPPL1 (inositol polyphosphate phosphatase like 1): ExTRI, Pavlidis2021; PMID 24052111
- CFTR (CF transmembrane conductance regulator): Pavlidis2021 (sign from the factor's usual mode); PMID 19782160
- SI (sucrase-isomaltase): ExTRI, NTNU curated; PMID 16574312
- ALDH1A2 (aldehyde dehydrogenase 1 family member A2): ExTRI (sign from the factor's usual mode); PMID 21497760
- TLX1 (T cell leukemia homeobox 1): ExTRI, Pavlidis2021; PMID 15944191
- PRKACA (protein kinase cAMP-activated catalytic subunit alpha): ExTRI (sign from the factor's usual mode); PMID 7592695
- CYP17A1 (cytochrome P450 family 17 subfamily A member 1): ExTRI, GEREDB, Pavlidis2021; PMID 7913464, 9028871, 9390195
- REN (renin): ExTRI, NTNU curated; PMID 15792957
- IGF1R (insulin like growth factor 1 receptor): Pavlidis2021; PMID 17082260
- MYOG (myogenin): ExTRI (sign from the factor's usual mode); PMID 15870273
- ABCB1 (ATP binding cassette subfamily B member 1): ExTRI (sign from the factor's usual mode); PMID 16206189
- VCP (valosin containing protein): ExTRI, GEREDB, Pavlidis2021, TRRUST; PMID 17200190
- OIT3 (oncoprotein induced transcript 3): ExTRI (sign from the factor's usual mode); PMID 19399691

Repressed targets (7):
- BGLAP (bone gamma-carboxyglutamate protein): ExTRI, Pavlidis2021; PMID 21597276
- FGF8 (fibroblast growth factor 8): Pavlidis2021, SIGNOR; PMID 10026229
- IBSP (integrin binding sialoprotein): Pavlidis2021; PMID 21597276
- IGFBP2 (insulin like growth factor binding protein 2): Pavlidis2021; PMID 17082260
- PDGFRB (platelet derived growth factor receptor beta): Pavlidis2021; PMID 26138478
- RUNX2 (RUNX family transcription factor 2): GEREDB; PMID 19064610
- SP7 (Sp7 transcription factor): ExTRI, GEREDB, Pavlidis2021; PMID 19064610, 21597276
